Relations of Homo sapiens MIR3945 in Comparative Toxicogenomics Database, through Pathway Commons

MIR3945 is affected by cyclosporin A [PMID 27989131]; valproic acid [PMID 29154799].